Curated chemical-gene interactions, Comparative Toxicogenomics Database
Organism: Rattus norvegicus

The compound analog results in decreased expression of mRNA:
- Acta2, Actc1, Afp, Agrn, Ahsg, Ambn, Amelx, Apoa1, Apoa2, Apoe, Aqp1, Arl6ip5, Arnt, Bglap, Bmp3, Bmp4, Bmpr1a, Cdh1, Col12a1, Col1a2, Crygd, Csf1r, Dpysl3, Dspp, Fgg, Fstl1, Krt18, Krt19, Krt8, Magi3, Mcam, Men1, Mfn2, Mmp13, Mmp9, Myh8, Psap, S100g, Slc38a4, Slc4a2, Spp1, Tagln, Tf, Tnni2, Tnnt2, Top2b, Tp53bp1, Tpm1, Tpm3, Tsnax, Tubb3, Tubb5, Vdac1 (PMID 24977338)

The compound analog results in increased expression of mRNA:
- Bmp7, Ccn2, Cdkn1b, Col10a1, Col2a1, Comp, Cyp2a1, Cyp2b1, Cyp2e1, Cyp3a18, Cyp3a23-3a1, Cyp7a1, Fen1, Fkbp2, Gapdh, Gas5, Gas6, Hprt1, Hspa8, Hsph1, Igf2, Nefl, Nefm, Nfia, Nog, Pcyox1, Prph, Rcn2, Rps7, Scg2, Scn7a, Shox2, Trdn, Ugt1a1, Ugt2b, Ugt2b15 (PMID 24977338)

Compound: EMD 53998 (MeSH C070609)
